# Operon: Cytochrome bd Terminal Oxidase appCBA Inactivation II (SMP0002175, PW002243)

Organism: Escherichia coli
Category: Signaling

## Reactions and transport
1. cAMP+CAP (crp) => Activator-(CAP) binding site + cAMP+CAP (crp)

## Proteins
cAMP-activated global transcriptional regulator CRP (crp, P0ACJ8)

## Summary
The cytochrome bd terminal oxidase is a polycystronic operon comprised of appC, appB and appA. This operon is expressed in response to oxygen deprivation and it is possitively controlled by the product of appR (rpoS). This operon can also be positively controlled by appY and negatively controlled by cAMP and its receptor protein CAP.